Reaction: H(+) [side 1] + ADP [side 1] + fosmidomycin [side 2] + phosphate [side 1] = ATP [side 1] + fosmidomycin [side 1] + H2O [side 1]
Mass and charge balanced. Transport between compartments.
Compounds:
- H(+) (MNXM1; mnx:PROTON), H, charge 1, SMILES [H+]
- ADP (MNXM40333; chebi:456216), C10H12N5O10P2, charge -3, SMILES NC1=NC=NC2=C1N=CN2[C@@H]1O[C@H](COP(=O)([O-])OP(=O)([O-])[O-])[C@@H](O)[C@H]1O
- fosmidomycin (MNXM53843; chebi:443725), C4H10NO5P, charge 0, SMILES O=CN(O)CCCP(=O)(O)O
- phosphate (MNXM9; chebi:43474), HO4P, charge -2, SMILES [H]OP(=O)([O-])[O-]
- ATP (MNXM3; chebi:30616), C10H12N5O13P3, charge -4, SMILES NC1=NC=NC2=C1N=CN2[C@@H]1O[C@H](COP(=O)([O-])OP(=O)([O-])OP(=O)([O-])[O-])[C@@H](O)[C@H]1O
- H2O (WATER; mnx:WATER), H2O, charge 0, SMILES [H]O[H]

The same reaction in each source database:
- ModelSEED: H2O [inside] + ATP [inside] + fosmidomycin [inside] = ADP [inside] + Phosphate [inside] + H+ [inside] + fosmidomycin [outside]

Names: xenobiotic-transporting ATPase; 3.6.3.44-RXN.ce.metaexp.CPD0-441_CPD0-441; ATP phosphohydrolase (steroid-exporting); ATP phosphohydrolase (xenobiotic-exporting); MDR protein; P-glycoprotein; PDR protein; multidrug-resistance protein; pleiotropic-drug-resistance protein; steroid-transporting ATPase
EC numbers: 3.6.3.44 (Transferred entry: 7.6.2.2)
Source identifiers: ModelSEED rxn18880
MetaNetX MNXR175182
